N-Glycan biosynthesis (part 2 of 2)
Source: KEGG, through Pathway Commons. Organism: Homo sapiens.
Linked maps: Fructose and mannose metabolism; Glycosaminoglycan biosynthesis - keratan sulfate; Glycosylphosphatidylinositol(GPI)-anchor biosynthesis; Other glycan degradation; Terpenoid backbone biosynthesis; Various types of N-glycan biosynthesis
These relations were computed from reaction records, so a cited paper may support only one of the underlying steps.

Binary relations derived from the pathway's reactions:
CMP-N-acetyl-beta-neuraminic acid is used to produce (3S)-citryl-CoA, CMP, cytidine 5'-monophosphate.
uridine 5'-monophosphate is used to produce UDP-N-acetyl-alpha-D-glucosamine, dolichyl phosphate.
GDP-L-fucose is used to produce N(4)-\{N-acetyl-beta-D-glucosaminyl-(1->2)-alpha-D-mannosyl-(1->3)-[N-acetyl-beta-D-glucosaminyl-(1->2)-alpha-D-mannosyl-(1->6)]-beta-D-mannosyl-(1->4)-N-acetyl-beta-D-glucosaminyl-(1->4)-[alpha-L-fucosyl-(1->6)]-N-acetyl-beta-D-glucosaminyl\}-L-asparagine.
CDP is used to produce CTP, dolichol.
UDP is used to produce G00015, N(4)-\{N-acetyl-beta-D-glucosaminyl-(1->2)-alpha-D-mannosyl-(1->3)-[N-acetyl-beta-D-glucosaminyl-(1->2)-alpha-D-mannosyl-(1->6)]-beta-D-mannosyl-(1->4)-N-acetyl-beta-D-glucosaminyl-(1->4)-[alpha-L-fucosyl-(1->6)]-N-acetyl-beta-D-glucosaminyl\}-L-asparagine, N(4)-\{beta-D-GlcNAc-(1->2)-[beta-D-GlcNAc-(1->4)]-alpha-D-Man-(1->3)-[beta-D-GlcNAc-(1->2)-[beta-D-GlcNAc-(1->6)]-alpha-D-Man-(1->6)]-beta-D-Man-(1->4)-beta-D-GlcNAc-(1->4)-beta-D-GlcNAc\}-L-Asn residue, N(4)-\{beta-D-GlcNAc-(1->2)-[beta-D-GlcNAc-(1->4)]-alpha-D-Man-(1->3)-[beta-D-GlcNAc-(1->2)-alpha-D-Man-(1->6)]-beta-D-Man-(1->4)-beta-D-GlcNAc-(1->4)-beta-D-GlcNAc\}-L-Asn residue, N(4)-\{beta-D-GlcNAc-(1->2)-alpha-D-Man-(1->3)-[alpha-D-Man-(1->6)]-beta-D-Man-(1->4)-beta-D-GlcNAc-(1->4)-beta-D-GlcNAc\}-Asn residue, N(4)-\{beta-D-GlcNAc-(1->2)-alpha-D-Man-(1->3)-[beta-D-GlcNAc-(1->2)-alpha-D-Man-(1->6)]-beta-D-Man-(1->4)-beta-D-GlcNAcl-(1->4)-beta-D-GlcNAc\}-Asn residue, N-\{alpha-Man-(1->3)-[alpha-Man-(1->3)-[alpha-Man-(1->6)]-alpha-Man-(1->6)]-beta-Man-(1->4)-beta-GlcNAc-(1->4)-beta-GlcNac\}-L-Asn residue, N-acetyl-D-glucosaminyldiphosphodolichol, UDP-D-galactose, UDP-D-glucose, UDP-N-acetyl-alpha-D-glucosamine, UDP-alpha-D-galactose, UDPglucose, dolichyl phosphate.
7-methylguanosine 5'-phosphate(1+) is used to produce (3S)-citryl-CoA, CMP, N(4)-\{N-acetyl-beta-D-glucosaminyl-(1->2)-alpha-D-mannosyl-(1->3)-[N-acetyl-beta-D-glucosaminyl-(1->2)-alpha-D-mannosyl-(1->6)]-beta-D-mannosyl-(1->4)-N-acetyl-beta-D-glucosaminyl-(1->4)-[alpha-L-fucosyl-(1->6)]-N-acetyl-beta-D-glucosaminyl\}-L-asparagine, UDP-D-galactose, UDP-alpha-D-galactose, cytidine 5'-monophosphate.
N-acetyl-D-glucosaminyldiphosphodolichol is used to produce N,N'-diacetylchitobiosyldiphosphodolichol, UDP, UDP-N-acetyl-alpha-D-glucosamine, dolichyl phosphate.
beta-D-mannosyldiacetylchitobiosyldiphosphodolichol is used to produce GDP-alpha-D-mannose, N,N'-diacetylchitobiosyldiphosphodolichol, alpha-D-mannosyl-beta-D-mannosyldiacetylchitobiosyldiphosphodolichol.
7-N,N-Dimethylamino-1,2,3,4,5-pentathiocyclooctane is used to produce G00015, N(4)-\{beta-D-GlcNAc-(1->2)-alpha-D-Man-(1->3)-[beta-D-GlcNAc-(1->2)-alpha-D-Man-(1->6)]-beta-D-Man-(1->4)-beta-D-GlcNAcl-(1->4)-beta-D-GlcNAc\}-Asn residue, UDP-N-acetyl-alpha-D-glucosamine.
(2,3,3-trimethyl-5-oxocyclopent-3-enyl)acetyl-CoA is used to produce G00008, Glucose, N-\{alpha-Glc-(1->3)-alpha-Glc-(1->3)-alpha-Man-(1->2)-alpha-Man-(1->2)-alpha-Man-(1->3)-[alpha-Man-(1->2)-alpha-Man-(1->3)-[alpha-Man-(1->2)-alpha-Man-(1->6)]-alpha-Man-(1->6)]-beta-Man-(1->4)-beta-GlcNAc-(1->4)-beta-GlcNAc\}-L-Asn residue, glycan G00008.
alpha-D-mannosyl-beta-D-mannosyldiacetylchitobiosyldiphosphodolichol is used to produce GDP-alpha-D-mannose, alpha-D-Man-(1->3)-[alpha-D-Man-(1->6)]-beta-D-Man-(1->4)-beta-D-GlcNAc-(1->4)-2-alpha-D-GlcNAc(PP-Dol), beta-D-mannosyldiacetylchitobiosyldiphosphodolichol.
zinc protoporphyrin is used to produce (alpha-D-mannosyl)4-beta-D-mannosyldiacetylchitobiosyldiphosphodolichol, G00006, GDP-alpha-D-mannose, alpha-D-Man-(1->3)-[alpha-D-Man-(1->6)]-beta-D-Man-(1->4)-beta-D-GlcNAc-(1->4)-2-alpha-D-GlcNAc(PP-Dol).
N(4)-\{N-acetyl-beta-D-glucosaminyl-(1->2)-alpha-D-mannosyl-(1->3)-[N-acetyl-beta-D-glucosaminyl-(1->2)-alpha-D-mannosyl-(1->6)]-beta-D-mannosyl-(1->4)-N-acetyl-beta-D-glucosaminyl-(1->4)-[alpha-L-fucosyl-(1->6)]-N-acetyl-beta-D-glucosaminyl\}-L-asparagine is used to produce 7-methylguanosine 5'-phosphate(1+), G00015, GDP-L-fucose, N(4)-\{beta-D-GlcNAc-(1->2)-alpha-D-Man-(1->3)-[beta-D-GlcNAc-(1->2)-alpha-D-Man-(1->6)]-beta-D-Man-(1->4)-beta-D-GlcNAcl-(1->4)-beta-D-GlcNAc\}-Asn residue, UDP.
alpha-D-Man-(1->3)-[alpha-D-Man-(1->6)]-beta-D-Man-(1->4)-beta-D-GlcNAc-(1->4)-2-alpha-D-GlcNAc(PP-Dol) is used to produce GDP-alpha-D-mannose, alpha-D-mannosyl-beta-D-mannosyldiacetylchitobiosyldiphosphodolichol, zinc protoporphyrin.
N-\{alpha-Glc-(1->3)-alpha-Man-(1->2)-alpha-Man-(1->2)-alpha-Man-(1->3)-[alpha-Man-(1->2)-alpha-Man-(1->3)-[alpha-Man-(1->2)-alpha-Man-(1->6)]-alpha-Man-(1->6)]-beta-Man-(1->4)-beta-GlcNAc-(1->4)-beta-GlcNAc\}-L-Asn residue is used to produce 13,14-dihydro-15-oxo-prostaglandin E2, Glucose, N-\{alpha-Glc-(1->3)-alpha-Glc-(1->3)-alpha-Man-(1->2)-alpha-Man-(1->2)-alpha-Man-(1->3)-[alpha-Man-(1->2)-alpha-Man-(1->3)-[alpha-Man-(1->2)-alpha-Man-(1->6)]-alpha-Man-(1->6)]-beta-Man-(1->4)-beta-GlcNAc-(1->4)-beta-GlcNAc\}-L-Asn residue.
N-\{alpha-Glc-(1->3)-alpha-Glc-(1->3)-alpha-Man-(1->2)-alpha-Man-(1->2)-alpha-Man-(1->3)-[alpha-Man-(1->2)-alpha-Man-(1->3)-[alpha-Man-(1->2)-alpha-Man-(1->6)]-alpha-Man-(1->6)]-beta-Man-(1->4)-beta-GlcNAc-(1->4)-beta-GlcNAc\}-L-Asn residue is used to produce (2,3,3-trimethyl-5-oxocyclopent-3-enyl)acetyl-CoA, Glucose, N-\{alpha-Glc-(1->3)-alpha-Man-(1->2)-alpha-Man-(1->2)-alpha-Man-(1->3)-[alpha-Man-(1->2)-alpha-Man-(1->3)-[alpha-Man-(1->2)-alpha-Man-(1->6)]-alpha-Man-(1->6)]-beta-Man-(1->4)-beta-GlcNAc-(1->4)-beta-GlcNAc\}-L-Asn residue.
N-\{alpha-Man-(1->3)-[alpha-Man-(1->3)-[alpha-Man-(1->6)]-alpha-Man-(1->6)]-beta-Man-(1->4)-beta-GlcNAc-(1->4)-beta-GlcNac\}-L-Asn residue is used to produce 13,14-dihydro-15-oxo-prostaglandin E2, UDP; N(4)-\{beta-D-GlcNAc-(1->2)-alpha-D-Man-(1->3)-[alpha-D-Man-(1->3)-[alpha-D-Man-(1->6)]-alpha-D-Man-(1->6)]-beta-D-Man-(1->4)-beta-D-GlcNAc-(1->4)-beta-D-GlcNAc\}-Asn residue [PMID 1702225, 1827260].
N(4)-\{beta-D-GlcNAc-(1->2)-alpha-D-Man-(1->3)-[alpha-D-Man-(1->6)]-beta-D-Man-(1->4)-beta-D-GlcNAc-(1->4)-beta-D-GlcNAc\}-Asn residue is used to produce G00015, N(4)-\{beta-D-GlcNAc-(1->2)-alpha-D-Man-(1->3)-[alpha-D-Man-(1->3)-[alpha-D-Man-(1->6)]-alpha-D-Man-(1->6)]-beta-D-Man-(1->4)-beta-D-GlcNAc-(1->4)-beta-D-GlcNAc\}-Asn residue, N(4)-\{beta-D-GlcNAc-(1->2)-alpha-D-Man-(1->3)-[beta-D-GlcNAc-(1->2)-alpha-D-Man-(1->6)]-beta-D-Man-(1->4)-beta-D-GlcNAcl-(1->4)-beta-D-GlcNAc\}-Asn residue, UDP.
N(4)-\{beta-D-GlcNAc-(1->2)-alpha-D-Man-(1->3)-[alpha-D-Man-(1->3)-[alpha-D-Man-(1->6)]-alpha-D-Man-(1->6)]-beta-D-Man-(1->4)-beta-D-GlcNAc-(1->4)-beta-D-GlcNAc\}-Asn residue is used to produce Mannose, N-\{alpha-Man-(1->3)-[alpha-Man-(1->3)-[alpha-Man-(1->6)]-alpha-Man-(1->6)]-beta-Man-(1->4)-beta-GlcNAc-(1->4)-beta-GlcNac\}-L-Asn residue, UDP-N-acetyl-alpha-D-glucosamine; N(4)-\{beta-D-GlcNAc-(1->2)-alpha-D-Man-(1->3)-[alpha-D-Man-(1->6)]-beta-D-Man-(1->4)-beta-D-GlcNAc-(1->4)-beta-D-GlcNAc\}-Asn residue [PMID 8524845, 16754854, 17466984].
ALG1 controls production of GDP-alpha-D-mannose, N,N'-diacetylchitobiosyldiphosphodolichol; beta-D-mannosyldiacetylchitobiosyldiphosphodolichol [PMID 10704531, 14709599, 14973778, 14973782].
ALG10 controls production of G00008, G10599, dolichyl beta-D-glucosyl phosphate, dolichyl phosphate, glycan G00008, glycan G10599.
ALG11 controls production of (alpha-D-mannosyl)4-beta-D-mannosyldiacetylchitobiosyldiphosphodolichol, G00006, GDP-alpha-D-mannose, alpha-D-Man-(1->3)-[alpha-D-Man-(1->6)]-beta-D-Man-(1->4)-beta-D-GlcNAc-(1->4)-2-alpha-D-GlcNAc(PP-Dol), zinc protoporphyrin.
ALG12 controls production of G10596, G10597, alpha-Man-(1->2)-alpha-Man-(1->2)-alpha-Man-(1->3)-[alpha-Man-(1->2)-alpha-Man-(1->3)-alpha-Man-(1->6)]-beta-Man-(1->4)-beta-GlcNAc-(1->4)-alpha-GlcNAc(PP-Dol), alpha-Man-(1->2)-alpha-Man-(1->2)-alpha-Man-(1->3)-[alpha-Man-(1->6)-[alpha-Man-(1->2)-alpha-Man-(1->3)]-alpha-Man-(1->6)]-beta-Man-(1->4)-beta-GlcNAc-(1->4)-alpha-GlcNAc(PP-Dol), dolichyl D-mannosyl phosphate, dolichyl phosphate.
Each of ALG13, ALG14 controls production of N,N'-diacetylchitobiosyldiphosphodolichol, N-acetyl-D-glucosaminyldiphosphodolichol, UDP, UDP-N-acetyl-alpha-D-glucosamine.
ALG2 controls production of GDP-alpha-D-mannose, alpha-D-mannosyl-beta-D-mannosyldiacetylchitobiosyldiphosphodolichol, beta-D-mannosyldiacetylchitobiosyldiphosphodolichol; alpha-D-Man-(1->3)-[alpha-D-Man-(1->6)]-beta-D-Man-(1->4)-beta-D-GlcNAc-(1->4)-2-alpha-D-GlcNAc(PP-Dol) [PMID 12684507, 16878994, 19282279].
ALG3 controls production of (alpha-D-mannosyl)4-beta-D-mannosyldiacetylchitobiosyldiphosphodolichol, G00006, G10595, dolichyl D-mannosyl phosphate, dolichyl phosphate, glycan G10595.
ALG5 controls production of UDP, UDP-D-glucose, UDPglucose, dolichyl phosphate; dolichyl beta-D-glucosyl phosphate [PMID 8280060, 10359825].
ALG6 controls production of G00007, alpha-D-Glcp-(1->3)-alpha-D-Manp-(1->2)-alpha-D-Manp-(1->2)-alpha-D-Manp-(1->3)-[alpha-D-Manp-(1->2)-alpha-D-Manp-(1->3)-[alpha-D-Manp-(1->2)-alpha-D-Manp-(1->6)]-alpha-D-Manp-(1->6)]-beta-D-Manp-(1->4)-beta-D-GlcpNAc-(1->4)-alpha-D-GlcpNAc, alpha-Man-(1->2)-alpha-Man-(1->2)-alpha-Man-(1->3)-[alpha-Man-(1->2)-alpha-Man-(1->3)-[alpha-Man-(1->2)-alpha-Man-(1->6)]-alpha-Man-(1->6)]-beta-Man-(1->4)-beta-GlcNAc-(1->4)-alpha-GlcNAc(PP-Dol), dolichyl beta-D-glucosyl phosphate, dolichyl phosphate.
ALG8 controls production of G10599, alpha-D-Glcp-(1->3)-alpha-D-Manp-(1->2)-alpha-D-Manp-(1->2)-alpha-D-Manp-(1->3)-[alpha-D-Manp-(1->2)-alpha-D-Manp-(1->3)-[alpha-D-Manp-(1->2)-alpha-D-Manp-(1->6)]-alpha-D-Manp-(1->6)]-beta-D-Manp-(1->4)-beta-D-GlcpNAc-(1->4)-alpha-D-GlcpNAc, dolichyl beta-D-glucosyl phosphate, dolichyl phosphate, glycan G10599.
ALG9 controls production of G00007, G10595, G10596, G10597, alpha-Man-(1->2)-alpha-Man-(1->2)-alpha-Man-(1->3)-[alpha-Man-(1->2)-alpha-Man-(1->3)-[alpha-Man-(1->2)-alpha-Man-(1->6)]-alpha-Man-(1->6)]-beta-Man-(1->4)-beta-GlcNAc-(1->4)-alpha-GlcNAc(PP-Dol), alpha-Man-(1->2)-alpha-Man-(1->2)-alpha-Man-(1->3)-[alpha-Man-(1->2)-alpha-Man-(1->3)-alpha-Man-(1->6)]-beta-Man-(1->4)-beta-GlcNAc-(1->4)-alpha-GlcNAc(PP-Dol), alpha-Man-(1->2)-alpha-Man-(1->2)-alpha-Man-(1->3)-[alpha-Man-(1->6)-[alpha-Man-(1->2)-alpha-Man-(1->3)]-alpha-Man-(1->6)]-beta-Man-(1->4)-beta-GlcNAc-(1->4)-alpha-GlcNAc(PP-Dol), dolichyl D-mannosyl phosphate, dolichyl phosphate, glycan G10595.
B4GALT3 controls production of 7-methylguanosine 5'-phosphate(1+), N(4)-\{N-acetyl-beta-D-glucosaminyl-(1->2)-alpha-D-mannosyl-(1->3)-[N-acetyl-beta-D-glucosaminyl-(1->2)-alpha-D-mannosyl-(1->6)]-beta-D-mannosyl-(1->4)-N-acetyl-beta-D-glucosaminyl-(1->4)-[alpha-L-fucosyl-(1->6)]-N-acetyl-beta-D-glucosaminyl\}-L-asparagine, UDP, UDP-D-galactose, UDP-alpha-D-galactose.
DAD1 controls production of (2,3,3-trimethyl-5-oxocyclopent-3-enyl)acetyl-CoA, G00008, glycan G00008; dolichyl diphosphate [PMID 8413235, 9367678].
DOLK controls production of CDP, CTP, dolichol, dolichyl phosphate.
DOLPP1 controls production of dolichyl phosphate.
DPAGT1 controls production of UDP-N-acetyl-alpha-D-glucosamine, dolichyl phosphate, uridine 5'-monophosphate; N-acetyl-D-glucosaminyldiphosphodolichol [PMID 9451016, 12872255, 22742743].
FUT8 controls production of G00015, GDP-L-fucose, N(4)-\{N-acetyl-beta-D-glucosaminyl-(1->2)-alpha-D-mannosyl-(1->3)-[N-acetyl-beta-D-glucosaminyl-(1->2)-alpha-D-mannosyl-(1->6)]-beta-D-mannosyl-(1->4)-N-acetyl-beta-D-glucosaminyl-(1->4)-[alpha-L-fucosyl-(1->6)]-N-acetyl-beta-D-glucosaminyl\}-L-asparagine, N(4)-\{beta-D-GlcNAc-(1->2)-alpha-D-Man-(1->3)-[beta-D-GlcNAc-(1->2)-alpha-D-Man-(1->6)]-beta-D-Man-(1->4)-beta-D-GlcNAcl-(1->4)-beta-D-GlcNAc\}-Asn residue.
GANAB controls production of 13,14-dihydro-15-oxo-prostaglandin E2, Glucose, N-\{alpha-Glc-(1->3)-alpha-Glc-(1->3)-alpha-Man-(1->2)-alpha-Man-(1->2)-alpha-Man-(1->3)-[alpha-Man-(1->2)-alpha-Man-(1->3)-[alpha-Man-(1->2)-alpha-Man-(1->6)]-alpha-Man-(1->6)]-beta-Man-(1->4)-beta-GlcNAc-(1->4)-beta-GlcNAc\}-L-Asn residue; N-\{alpha-Glc-(1->3)-alpha-Man-(1->2)-alpha-Man-(1->2)-alpha-Man-(1->3)-[alpha-Man-(1->2)-alpha-Man-(1->3)-[alpha-Man-(1->2)-alpha-Man-(1->6)]-alpha-Man-(1->6)]-beta-Man-(1->4)-beta-GlcNAc-(1->4)-beta-GlcNAc\}-L-Asn residue [PMID 10929008].
MAN1B1 controls production of 13,14-dihydro-15-oxo-prostaglandin E2, Mannose, N-\{alpha-Man-(1->3)-[alpha-Man-(1->3)-[alpha-Man-(1->6)]-alpha-Man-(1->6)]-beta-Man-(1->4)-beta-GlcNAc-(1->4)-beta-GlcNac\}-L-Asn residue.
MAN2A2 controls production of Mannose, N(4)-\{beta-D-GlcNAc-(1->2)-alpha-D-Man-(1->3)-[alpha-D-Man-(1->3)-[alpha-D-Man-(1->6)]-alpha-D-Man-(1->6)]-beta-D-Man-(1->4)-beta-D-GlcNAc-(1->4)-beta-D-GlcNAc\}-Asn residue; N(4)-\{beta-D-GlcNAc-(1->2)-alpha-D-Man-(1->3)-[alpha-D-Man-(1->6)]-beta-D-Man-(1->4)-beta-D-GlcNAc-(1->4)-beta-D-GlcNAc\}-Asn residue [PMID 8524845, 16754854, 17466984].
MGAT1 controls production of N-\{alpha-Man-(1->3)-[alpha-Man-(1->3)-[alpha-Man-(1->6)]-alpha-Man-(1->6)]-beta-Man-(1->4)-beta-GlcNAc-(1->4)-beta-GlcNac\}-L-Asn residue, UDP-N-acetyl-alpha-D-glucosamine; UDP [PMID 15367599, 15831954, 20129637]; N(4)-\{beta-D-GlcNAc-(1->2)-alpha-D-Man-(1->3)-[alpha-D-Man-(1->3)-[alpha-D-Man-(1->6)]-alpha-D-Man-(1->6)]-beta-D-Man-(1->4)-beta-D-GlcNAc-(1->4)-beta-D-GlcNAc\}-Asn residue [PMID 1702225, 1827260].
MGAT2 controls production of G00015, N(4)-\{beta-D-GlcNAc-(1->2)-alpha-D-Man-(1->3)-[alpha-D-Man-(1->6)]-beta-D-Man-(1->4)-beta-D-GlcNAc-(1->4)-beta-D-GlcNAc\}-Asn residue, N(4)-\{beta-D-GlcNAc-(1->2)-alpha-D-Man-(1->3)-[beta-D-GlcNAc-(1->2)-alpha-D-Man-(1->6)]-beta-D-Man-(1->4)-beta-D-GlcNAcl-(1->4)-beta-D-GlcNAc\}-Asn residue, UDP, UDP-N-acetyl-alpha-D-glucosamine.
MGAT3 controls production of 7-N,N-Dimethylamino-1,2,3,4,5-pentathiocyclooctane, G00015, N(4)-\{beta-D-GlcNAc-(1->2)-alpha-D-Man-(1->3)-[beta-D-GlcNAc-(1->2)-alpha-D-Man-(1->6)]-beta-D-Man-(1->4)-beta-D-GlcNAcl-(1->4)-beta-D-GlcNAc\}-Asn residue, UDP, UDP-N-acetyl-alpha-D-glucosamine.
MGAT4B controls production of G00015, N(4)-\{beta-D-GlcNAc-(1->2)-[beta-D-GlcNAc-(1->4)]-alpha-D-Man-(1->3)-[beta-D-GlcNAc-(1->2)-alpha-D-Man-(1->6)]-beta-D-Man-(1->4)-beta-D-GlcNAc-(1->4)-beta-D-GlcNAc\}-L-Asn residue, N(4)-\{beta-D-GlcNAc-(1->2)-alpha-D-Man-(1->3)-[beta-D-GlcNAc-(1->2)-alpha-D-Man-(1->6)]-beta-D-Man-(1->4)-beta-D-GlcNAcl-(1->4)-beta-D-GlcNAc\}-Asn residue, UDP, UDP-N-acetyl-alpha-D-glucosamine.
MGAT4C controls production of N(4)-\{beta-D-GlcNAc-(1->2)-[beta-D-GlcNAc-(1->4)]-alpha-D-Man-(1->3)-[beta-D-GlcNAc-(1->2)-[beta-D-GlcNAc-(1->4)]-[beta-D-GlcNAc-(1->6)]-alpha-D-Man-(1->6)]-beta-D-Man-(1->4)-beta-D-GlcNAc-(1->4)-beta-D-GlcNAc\}-L-Asn residue, N(4)-\{beta-D-GlcNAc-(1->2)-[beta-D-GlcNAc-(1->4)]-alpha-D-Man-(1->3)-[beta-D-GlcNAc-(1->2)-[beta-D-GlcNAc-(1->6)]-alpha-D-Man-(1->6)]-beta-D-Man-(1->4)-beta-D-GlcNAc-(1->4)-beta-D-GlcNAc\}-L-Asn residue, UDP, UDP-N-acetyl-alpha-D-glucosamine.
MGAT5 controls production of N(4)-\{beta-D-GlcNAc-(1->2)-[beta-D-GlcNAc-(1->4)]-alpha-D-Man-(1->3)-[beta-D-GlcNAc-(1->2)-[beta-D-GlcNAc-(1->6)]-alpha-D-Man-(1->6)]-beta-D-Man-(1->4)-beta-D-GlcNAc-(1->4)-beta-D-GlcNAc\}-L-Asn residue, N(4)-\{beta-D-GlcNAc-(1->2)-[beta-D-GlcNAc-(1->4)]-alpha-D-Man-(1->3)-[beta-D-GlcNAc-(1->2)-alpha-D-Man-(1->6)]-beta-D-Man-(1->4)-beta-D-GlcNAc-(1->4)-beta-D-GlcNAc\}-L-Asn residue, UDP, UDP-N-acetyl-alpha-D-glucosamine.
MOGS controls production of (2,3,3-trimethyl-5-oxocyclopent-3-enyl)acetyl-CoA, Glucose; N-\{alpha-Glc-(1->3)-alpha-Glc-(1->3)-alpha-Man-(1->2)-alpha-Man-(1->2)-alpha-Man-(1->3)-[alpha-Man-(1->2)-alpha-Man-(1->3)-[alpha-Man-(1->2)-alpha-Man-(1->6)]-alpha-Man-(1->6)]-beta-Man-(1->4)-beta-GlcNAc-(1->4)-beta-GlcNAc\}-L-Asn residue [PMID 10788335, 12145188].
ST6GAL1 controls production of (3S)-citryl-CoA, 7-methylguanosine 5'-phosphate(1+), CMP, CMP-N-acetyl-beta-neuraminic acid; cytidine 5'-monophosphate [PMID 16474139].
STT3B controls production of (2,3,3-trimethyl-5-oxocyclopent-3-enyl)acetyl-CoA, G00008, dolichyl diphosphate, glycan G00008.
Each of G00007, G10599, alpha-Man-(1->2)-alpha-Man-(1->2)-alpha-Man-(1->3)-[alpha-Man-(1->2)-alpha-Man-(1->3)-[alpha-Man-(1->2)-alpha-Man-(1->6)]-alpha-Man-(1->6)]-beta-Man-(1->4)-beta-GlcNAc-(1->4)-alpha-GlcNAc(PP-Dol), glycan G10599, alpha-D-Glcp-(1->3)-alpha-D-Manp-(1->2)-alpha-D-Manp-(1->2)-alpha-D-Manp-(1->3)-[alpha-D-Manp-(1->2)-alpha-D-Manp-(1->3)-[alpha-D-Manp-(1->2)-alpha-D-Manp-(1->6)]-alpha-D-Manp-(1->6)]-beta-D-Manp-(1->4)-beta-D-GlcpNAc-(1->4)-alpha-D-GlcpNAc reacts with dolichyl beta-D-glucosyl phosphate, dolichyl phosphate.
Each of G10595, G10597, G10596, glycan G10595, alpha-Man-(1->2)-alpha-Man-(1->2)-alpha-Man-(1->3)-[alpha-Man-(1->2)-alpha-Man-(1->3)-alpha-Man-(1->6)]-beta-Man-(1->4)-beta-GlcNAc-(1->4)-alpha-GlcNAc(PP-Dol), alpha-Man-(1->2)-alpha-Man-(1->2)-alpha-Man-(1->3)-[alpha-Man-(1->6)-[alpha-Man-(1->2)-alpha-Man-(1->3)]-alpha-Man-(1->6)]-beta-Man-(1->4)-beta-GlcNAc-(1->4)-alpha-GlcNAc(PP-Dol) reacts with dolichyl D-mannosyl phosphate, dolichyl phosphate.
Each of G00006, (alpha-D-mannosyl)4-beta-D-mannosyldiacetylchitobiosyldiphosphodolichol reacts with dolichyl D-mannosyl phosphate.
Each of G00008, UDP-D-glucose, UDPglucose, glycan G00008 reacts with dolichyl phosphate.
CMP reacts with (3S)-citryl-CoA, cytidine 5'-monophosphate.
UDP-D-galactose reacts with N(4)-\{N-acetyl-beta-D-glucosaminyl-(1->2)-alpha-D-mannosyl-(1->3)-[N-acetyl-beta-D-glucosaminyl-(1->2)-alpha-D-mannosyl-(1->6)]-beta-D-mannosyl-(1->4)-N-acetyl-beta-D-glucosaminyl-(1->4)-[alpha-L-fucosyl-(1->6)]-N-acetyl-beta-D-glucosaminyl\}-L-asparagine, UDP-alpha-D-galactose.
Each of G00015, N(4)-\{beta-D-GlcNAc-(1->2)-alpha-D-Man-(1->3)-[beta-D-GlcNAc-(1->2)-alpha-D-Man-(1->6)]-beta-D-Man-(1->4)-beta-D-GlcNAcl-(1->4)-beta-D-GlcNAc\}-Asn residue reacts with GDP-L-fucose, UDP, UDP-N-acetyl-alpha-D-glucosamine.
Glucose reacts with 13,14-dihydro-15-oxo-prostaglandin E2, N-\{alpha-Glc-(1->3)-alpha-Glc-(1->3)-alpha-Man-(1->2)-alpha-Man-(1->2)-alpha-Man-(1->3)-[alpha-Man-(1->2)-alpha-Man-(1->3)-[alpha-Man-(1->2)-alpha-Man-(1->6)]-alpha-Man-(1->6)]-beta-Man-(1->4)-beta-GlcNAc-(1->4)-beta-GlcNAc\}-L-Asn residue, N-\{alpha-Glc-(1->3)-alpha-Man-(1->2)-alpha-Man-(1->2)-alpha-Man-(1->3)-[alpha-Man-(1->2)-alpha-Man-(1->3)-[alpha-Man-(1->2)-alpha-Man-(1->6)]-alpha-Man-(1->6)]-beta-Man-(1->4)-beta-GlcNAc-(1->4)-beta-GlcNAc\}-L-Asn residue.
Mannose reacts with N(4)-\{beta-D-GlcNAc-(1->2)-alpha-D-Man-(1->3)-[alpha-D-Man-(1->6)]-beta-D-Man-(1->4)-beta-D-GlcNAc-(1->4)-beta-D-GlcNAc\}-Asn residue, N-\{alpha-Man-(1->3)-[alpha-Man-(1->3)-[alpha-Man-(1->6)]-alpha-Man-(1->6)]-beta-Man-(1->4)-beta-GlcNAc-(1->4)-beta-GlcNac\}-L-Asn residue.
N,N'-diacetylchitobiosyldiphosphodolichol reacts with GDP-alpha-D-mannose, UDP.
Each of N(4)-\{beta-D-GlcNAc-(1->2)-[beta-D-GlcNAc-(1->4)]-alpha-D-Man-(1->3)-[beta-D-GlcNAc-(1->2)-alpha-D-Man-(1->6)]-beta-D-Man-(1->4)-beta-D-GlcNAc-(1->4)-beta-D-GlcNAc\}-L-Asn residue, N(4)-\{beta-D-GlcNAc-(1->2)-[beta-D-GlcNAc-(1->4)]-alpha-D-Man-(1->3)-[beta-D-GlcNAc-(1->2)-[beta-D-GlcNAc-(1->6)]-alpha-D-Man-(1->6)]-beta-D-Man-(1->4)-beta-D-GlcNAc-(1->4)-beta-D-GlcNAc\}-L-Asn residue reacts with UDP, UDP-N-acetyl-alpha-D-glucosamine.
Each of N(4)-\{beta-D-GlcNAc-(1->2)-[beta-D-GlcNAc-(1->4)]-alpha-D-Man-(1->3)-[beta-D-GlcNAc-(1->2)-[beta-D-GlcNAc-(1->4)]-[beta-D-GlcNAc-(1->6)]-alpha-D-Man-(1->6)]-beta-D-Man-(1->4)-beta-D-GlcNAc-(1->4)-beta-D-GlcNAc\}-L-Asn residue, dolichyl beta-D-glucosyl phosphate reacts with UDP.
(3S)-citryl-CoA reacts with cytidine 5'-monophosphate.
dolichyl diphosphate reacts with (2,3,3-trimethyl-5-oxocyclopent-3-enyl)acetyl-CoA.
GDP-alpha-D-mannose reacts with alpha-D-Man-(1->3)-[alpha-D-Man-(1->6)]-beta-D-Man-(1->4)-beta-D-GlcNAc-(1->4)-2-alpha-D-GlcNAc(PP-Dol), alpha-D-mannosyl-beta-D-mannosyldiacetylchitobiosyldiphosphodolichol, beta-D-mannosyldiacetylchitobiosyldiphosphodolichol, zinc protoporphyrin.
dolichol reacts with CTP.
dolichyl phosphate reacts with CDP, UDP-N-acetyl-alpha-D-glucosamine.
UDP-N-acetyl-alpha-D-glucosamine reacts with N(4)-\{beta-D-GlcNAc-(1->2)-alpha-D-Man-(1->3)-[alpha-D-Man-(1->6)]-beta-D-Man-(1->4)-beta-D-GlcNAc-(1->4)-beta-D-GlcNAc\}-Asn residue, N-\{alpha-Man-(1->3)-[alpha-Man-(1->3)-[alpha-Man-(1->6)]-alpha-Man-(1->6)]-beta-Man-(1->4)-beta-GlcNAc-(1->4)-beta-GlcNac\}-L-Asn residue, N-acetyl-D-glucosaminyldiphosphodolichol.
CMP-N-acetyl-beta-neuraminic acid reacts with 7-methylguanosine 5'-phosphate(1+).
uridine 5'-monophosphate reacts with N-acetyl-D-glucosaminyldiphosphodolichol.
UDP reacts with 7-N,N-Dimethylamino-1,2,3,4,5-pentathiocyclooctane, 7-methylguanosine 5'-phosphate(1+), N(4)-\{beta-D-GlcNAc-(1->2)-alpha-D-Man-(1->3)-[alpha-D-Man-(1->3)-[alpha-D-Man-(1->6)]-alpha-D-Man-(1->6)]-beta-D-Man-(1->4)-beta-D-GlcNAc-(1->4)-beta-D-GlcNAc\}-Asn residue.
N(4)-\{N-acetyl-beta-D-glucosaminyl-(1->2)-alpha-D-mannosyl-(1->3)-[N-acetyl-beta-D-glucosaminyl-(1->2)-alpha-D-mannosyl-(1->6)]-beta-D-mannosyl-(1->4)-N-acetyl-beta-D-glucosaminyl-(1->4)-[alpha-L-fucosyl-(1->6)]-N-acetyl-beta-D-glucosaminyl\}-L-asparagine reacts with UDP-alpha-D-galactose.
ALG10 interacts with ALG8.
Each of ALG12, ALG3 interacts with ALG9.
ALG6 interacts with ALG8 [PMID 33961781].